Curated chemical-gene interactions, Comparative Toxicogenomics Database (part 3 of 5)
Organism: Homo sapiens

- the compound results in increased expression of and results in increased phosphorylation of MAPT protein (PMID 27293183)
- [the compound co-treated with zinc protoporphyrin] results in increased expression of MARK2 mRNA (PMID 22839698)
- [sodium arsenite co-treated with Cadmium Chloride co-treated with chromic oxide co-treated with chromous chloride co-treated with the compound] results in decreased expression of MATK mRNA (PMID 12634122)
- [the compound results in increased abundance of Lead] which results in increased expression of MBP mRNA (PMID 32458983)
- [sodium arsenite co-treated with Cadmium Chloride co-treated with chromic oxide co-treated with chromous chloride co-treated with the compound] results in decreased expression of MCC mRNA (PMID 12634122)
- [sodium arsenite co-treated with Cadmium Chloride co-treated with chromic oxide co-treated with chromous chloride co-treated with the compound] results in decreased expression of MCF2 mRNA (PMID 12634122)
- [sodium arsenite co-treated with the compound] results in increased expression of MDH2 protein (PMID 38072110)
- [sodium arsenite co-treated with Cadmium Chloride co-treated with chromic oxide co-treated with chromous chloride co-treated with the compound] results in decreased expression of MIR9-1HG mRNA (PMID 12634122)
- [the compound co-treated with zinc protoporphyrin] results in increased expression of MLLT3 mRNA (PMID 22839698)
- [sodium arsenite co-treated with the compound] results in increased expression of MMP3 protein (PMID 38072110)
- [sodium arsenite co-treated with the compound] results in increased expression of MRPL21 protein (PMID 38072110)
- [sodium arsenite co-treated with Cadmium Chloride co-treated with chromic oxide co-treated with chromous chloride co-treated with the compound] results in decreased expression of MSH2 mRNA (PMID 12634122)
- [sodium arsenite co-treated with Cadmium Chloride co-treated with chromic oxide co-treated with chromous chloride co-treated with the compound] results in increased expression of MT1X mRNA (PMID 12634122)
- [sodium arsenite co-treated with Cadmium Chloride co-treated with chromic oxide co-treated with chromous chloride co-treated with the compound] results in increased expression of MT3 mRNA (PMID 12634122)
- SRT1720 inhibits the reaction [the compound results in increased phosphorylation of MTOR protein] (PMID 34842334)
- [sodium arsenite co-treated with Cadmium Chloride co-treated with chromic oxide co-treated with chromous chloride co-treated with the compound] results in decreased expression of MYCN mRNA (PMID 12634122)
- [the compound co-treated with zinc protoporphyrin] results in increased expression of MZT2B mRNA (PMID 22839698)
- the compound promotes the reaction [VDR protein binds to NCOA2 protein] (PMID 21229763)
- [the compound results in increased abundance of Lead] which results in decreased expression of NDUFB8 protein (PMID 36096218)
- Ascorbic Acid promotes the reaction [[the compound results in increased abundance of Lead] which results in increased expression of NFE2L2 mRNA] (PMID 31610155)
- [the compound results in increased abundance of Lead] inhibits the reaction [Ascorbic Acid results in increased expression of NFE2L2 protein] (PMID 31610155)
- [the compound results in increased abundance of Lead] inhibits the reaction [Rosmarinic Acid results in increased expression of NFE2L2 protein] (PMID 31610155)
- [the compound results in increased abundance of Lead] which affects the localization of NFE2L2 protein (PMID 39032614)
- [[the compound results in increased abundance of Lead] which co-treated with Rutin] affects the localization of NFE2L2 protein (PMID 39032614)
- [the compound results in increased abundance of Lead] which results in increased expression of NFE2L2 mRNA (PMID 31610155)
- the compound results in increased activity of and affects the localization of NFE2L2 protein (PMID 26498409)
- NFE2L2 mutant form inhibits the reaction [the compound results in increased activity of and affects the localization of NFE2L2 protein] (PMID 26498409, 26498409)
- NFE2L2 mutant form inhibits the reaction [the compound results in increased expression of NQO1 mRNA] (PMID 26498409)
- NFE2L2 protein affects the reaction [the compound results in increased expression of SPP1 mRNA] (PMID 27562236)
- NFE2L2 protein affects the reaction [Rutin inhibits the reaction [[the compound results in increased abundance of Lead] which results in increased expression of TNF mRNA]] (PMID 39032614)
- NFE2L2 protein affects the reaction [Rutin inhibits the reaction [[the compound results in increased abundance of Lead] which results in increased expression of TNF protein]] (PMID 39032614)
- Rosmarinic Acid affects the reaction [[the compound results in increased abundance of Lead] which results in increased expression of NFE2L2 mRNA] (PMID 31610155)
- [sodium arsenite co-treated with Cadmium Chloride co-treated with chromic oxide co-treated with chromous chloride co-treated with the compound] results in increased expression of NFIX mRNA (PMID 12634122)
- [sodium arsenite co-treated with the compound] results in increased expression of NID1 protein (PMID 38072110)
- [sodium arsenite co-treated with the compound] results in increased expression of NME4 protein (PMID 38072110)
- tempol inhibits the reaction [the compound results in increased expression of NOS3 protein] (PMID 11230275)
- U 74389F inhibits the reaction [the compound results in increased expression of NOS3 protein] (PMID 11230275)
- Ascorbic Acid inhibits the reaction [[the compound results in increased abundance of Lead] which results in decreased expression of NQO1 mRNA] (PMID 31610155)
- [the compound results in increased abundance of Lead] which results in decreased expression of NQO1 mRNA (PMID 31610155)
- [the compound results in increased abundance of Lead] which results in increased expression of NQO1 mRNA (PMID 39032614)
- Rosmarinic Acid inhibits the reaction [[the compound results in increased abundance of Lead] which results in decreased expression of NQO1 mRNA] (PMID 31610155)
- Rutin promotes the reaction [[the compound results in increased abundance of Lead] which results in increased expression of NQO1 mRNA] (PMID 39032614)
- [sodium arsenite co-treated with the compound] results in decreased expression of NSUN2 protein (PMID 38072110)
- [sodium arsenite co-treated with Cadmium Chloride co-treated with chromic oxide co-treated with chromous chloride co-treated with the compound] results in increased expression of NTHL1 mRNA (PMID 12634122)
- 2-(2-amino-3-methoxyphenyl)-4H-1-benzopyran-4-one inhibits the reaction [the compound results in decreased expression of OCLN protein] (PMID 24200059)
- 2-(4-morpholinyl)-8-phenyl-4H-1-benzopyran-4-one inhibits the reaction [the compound results in decreased expression of OCLN protein] (PMID 24200059)
- [the compound results in increased abundance of Lead] which results in increased expression of OLIG1 mRNA (PMID 32458983)
- [the compound results in increased abundance of Lead] which results in increased expression of OLIG2 mRNA (PMID 32458983)
- PANX2 protein promotes the reaction [the compound results in increased expression of OLIG2 mRNA] (PMID 37939567)
- TRIM16L protein promotes the reaction [the compound results in increased expression of OLIG2 mRNA] (PMID 37939567)
- [sodium arsenite co-treated with the compound] results in decreased expression of P4HA2 protein (PMID 38072110)
- [sodium arsenite co-treated with the compound] results in decreased expression of P4HTM protein (PMID 38072110)
- PANX2 protein inhibits the reaction [the compound results in increased expression of TUBB3 mRNA] (PMID 37939567)
- [the compound co-treated with zinc protoporphyrin] results in increased expression of PDE4DIP mRNA (PMID 22839698)
- [the compound results in increased abundance of Lead] which results in increased expression of PDGFRA mRNA (PMID 32458983)
- [the compound co-treated with zinc protoporphyrin] results in increased expression of PGF mRNA (PMID 22839698)
- [amyloid beta-protein (1-40) co-treated with amyloid beta-protein (25-35)] promotes the reaction [[the compound results in increased abundance of Lead] which results in decreased expression of PINK1 protein] (PMID 35300571)
- [amyloid beta-protein (1-40) co-treated with [the compound results in increased abundance of Lead]] results in decreased expression of PINK1 mRNA (PMID 35300571)
- amyloid beta-protein (1-40) promotes the reaction [[the compound results in increased abundance of Lead] which results in decreased expression of PINK1 protein] (PMID 35300571)
- [[amyloid beta-protein (25-35) co-treated with amyloid beta-protein (1-40)] co-treated with [the compound results in increased abundance of Lead]] results in decreased expression of PINK1 mRNA (PMID 35300571)
- [amyloid beta-protein (25-35) co-treated with [the compound results in increased abundance of Lead]] results in decreased expression of PINK1 mRNA (PMID 35300571)
- amyloid beta-protein (25-35) promotes the reaction [[the compound results in increased abundance of Lead] which results in decreased expression of PINK1 protein] (PMID 35300571)
- [the compound results in increased abundance of Lead] which results in decreased expression of PINK1 mRNA (PMID 35300571)
- [the compound results in increased abundance of Lead] which results in decreased expression of PINK1 protein (PMID 35300571)
- the compound results in increased expression of and results in increased phosphorylation of PINK1 protein (PMID 29660402)
- [sodium arsenite co-treated with Cadmium Chloride co-treated with chromic oxide co-treated with chromous chloride co-treated with the compound] results in decreased expression of PIP5K1B mRNA (PMID 12634122)
- [sodium arsenite co-treated with Cadmium Chloride co-treated with chromic oxide co-treated with chromous chloride co-treated with the compound] results in decreased expression of PLAAT4 mRNA (PMID 12634122)
- [sodium arsenite co-treated with the compound] results in decreased expression of PLOD2 protein (PMID 38072110)
- [sodium arsenite co-treated with the compound] results in decreased expression of POLD1 protein (PMID 38072110)
- [the compound co-treated with zinc protoporphyrin] results in decreased expression of POLR3K mRNA (PMID 22839698)
- [sodium arsenite co-treated with the compound] results in decreased expression of POMP protein (PMID 38072110)
- Calcium inhibits the reaction [the compound results in decreased activity of PON2 protein] (PMID 22271317)
- PPIF protein affects the reaction [[the compound results in increased abundance of Lead] which results in decreased expression of SLC2A1 mRNA] (PMID 31874198)
- PPIF protein affects the reaction [[the compound results in increased abundance of Lead] which results in decreased expression of SLC2A1 protein] (PMID 31874198)
- PPIF protein affects the reaction [[the compound results in increased abundance of Lead] which results in decreased expression of SLC2A3 mRNA] (PMID 31874198)
- PPIF protein affects the reaction [[the compound results in increased abundance of Lead] which results in decreased expression of SLC2A3 protein] (PMID 31874198)
- PPIF protein affects the reaction [[the compound results in increased abundance of Lead] which results in decreased phosphorylation of RPTOR protein] (PMID 31874198)
- [the compound co-treated with zinc protoporphyrin] results in decreased expression of PPIL1 mRNA (PMID 22839698)
- [the compound co-treated with zinc protoporphyrin] results in increased expression of PRDX2 mRNA (PMID 22839698)
- 4-((3-bromophenyl)amino)-6,7-dimethoxyquinazoline inhibits the reaction [the compound results in increased activity of PRKCA protein] (PMID 19133285)
- the compound results in increased activity of and affects the localization of PRKCA protein (PMID 19133285)
- SU 6656 inhibits the reaction [the compound results in increased activity of PRKCA protein] (PMID 19133285)
- [[amyloid beta-protein (25-35) co-treated with amyloid beta-protein (1-40)] co-treated with [the compound results in increased abundance of Lead]] results in decreased expression of PRKN protein (PMID 35300571)
- [[the compound results in increased abundance of Lead] co-treated with [amyloid beta-protein (1-40) co-treated with amyloid beta-protein (25-35)]] results in decreased expression of PRKN mRNA (PMID 35300571)
- [[the compound results in increased abundance of Lead] which co-treated with amyloid beta-protein (1-40)] results in decreased expression of PRKN mRNA (PMID 35300571)
- [[the compound results in increased abundance of Lead] which co-treated with amyloid beta-protein (1-40)] results in decreased expression of PRKN protein (PMID 35300571)
- [[the compound results in increased abundance of Lead] which co-treated with amyloid beta-protein (25-35)] results in decreased expression of PRKN mRNA (PMID 35300571)
- [[the compound results in increased abundance of Lead] which co-treated with amyloid beta-protein (25-35)] results in decreased expression of PRKN protein (PMID 35300571)
- [the compound results in increased abundance of Lead] which results in decreased expression of PRKN mRNA (PMID 35300571)
- [sodium arsenite co-treated with the compound] results in decreased expression of PRKRA protein (PMID 38072110)
- [the compound co-treated with zinc protoporphyrin] results in increased expression of PRR11 mRNA (PMID 22839698)
- [sodium arsenite co-treated with Cadmium Chloride co-treated with chromic oxide co-treated with chromous chloride co-treated with the compound] results in decreased expression of PTP4A1 mRNA (PMID 12634122)
- [the compound co-treated with zinc protoporphyrin] results in decreased expression of PTPN12 mRNA (PMID 22839698)
- [the compound co-treated with zinc protoporphyrin] results in increased expression of PTPRO mRNA (PMID 22839698)
- [sodium arsenite co-treated with the compound] results in decreased expression of RAD17 protein (PMID 38072110)
- 4-((3-bromophenyl)amino)-6,7-dimethoxyquinazoline inhibits the reaction [the compound results in increased phosphorylation of RAF1 protein] (PMID 19133285)
- SU 6656 inhibits the reaction [the compound results in increased phosphorylation of RAF1 protein] (PMID 19133285)
- [the compound co-treated with zinc protoporphyrin] results in decreased expression of RAP2C mRNA (PMID 22839698)
- [sodium arsenite co-treated with Cadmium Chloride co-treated with chromic oxide co-treated with chromous chloride co-treated with the compound] results in decreased expression of RET mRNA (PMID 12634122)
- [the compound co-treated with zinc protoporphyrin] results in decreased expression of RGCC mRNA (PMID 22839698)
- [sodium arsenite co-treated with the compound] results in decreased expression of RNF13 protein (PMID 38072110)
- [sodium arsenite co-treated with the compound] results in decreased expression of RNF138 protein (PMID 38072110)
- [sodium arsenite co-treated with the compound] results in decreased expression of RNH1 protein (PMID 38072110)
- [the compound results in increased abundance of Lead] which results in decreased phosphorylation of RPTOR protein (PMID 31874198)
- [the compound co-treated with zinc protoporphyrin] results in decreased expression of RSPH10B2 mRNA (PMID 22839698)
- [the compound co-treated with zinc protoporphyrin] results in increased expression of SCAF11 mRNA (PMID 22839698)
- [the compound co-treated with zinc protoporphyrin] results in decreased expression of SCAMP1 mRNA (PMID 22839698)
- [sodium arsenite co-treated with the compound] results in decreased expression of SCD protein (PMID 38072110)
- [the compound results in increased abundance of Lead] which results in decreased expression of SDHB protein (PMID 36096218)
- [the compound co-treated with zinc protoporphyrin] results in decreased expression of SEC23B mRNA (PMID 22839698)
- [the compound co-treated with zinc protoporphyrin] results in decreased expression of SEL1L mRNA (PMID 22839698)
- [sodium arsenite co-treated with the compound] results in decreased expression of SERPING1 protein (PMID 38072110)
- [sodium arsenite co-treated with the compound] results in increased expression of SERPINH1 protein (PMID 38072110)
- [sodium arsenite co-treated with Cadmium Chloride co-treated with chromic oxide co-treated with chromous chloride co-treated with the compound] results in decreased expression of SGK1 mRNA (PMID 12634122)
- SRT1720 inhibits the reaction [the compound results in decreased expression of SIRT1 protein] (PMID 34842334)
- [the compound co-treated with zinc protoporphyrin] results in increased expression of SLC22A3 mRNA (PMID 22839698)
- [sodium arsenite co-treated with the compound] results in decreased expression of SLC27A4 protein (PMID 38072110)
- [the compound results in increased abundance of Lead] which results in decreased expression of SLC2A1 mRNA (PMID 31874198)
- [the compound results in increased abundance of Lead] which results in decreased expression of SLC2A1 protein (PMID 31874198)
- [sodium arsenite co-treated with the compound] results in decreased expression of SLC2A1 protein (PMID 38072110)
- [the compound results in increased abundance of Lead] which results in decreased expression of SLC2A3 mRNA (PMID 31874198)
- [the compound results in increased abundance of Lead] which results in decreased expression of SLC2A3 protein (PMID 31874198)
- [sodium arsenite co-treated with Cadmium Chloride co-treated with chromic oxide co-treated with chromous chloride co-treated with the compound] results in decreased expression of SLC2A3 mRNA (PMID 12634122)
- [sodium arsenite co-treated with the compound] results in increased expression of SLC30A1 protein (PMID 38072110)
- [the compound co-treated with zinc protoporphyrin] results in increased expression of SLC35E1 mRNA (PMID 22839698)
- [sodium arsenite co-treated with the compound] results in increased expression of SLC7A11 protein (PMID 38072110)
- [the compound co-treated with zinc protoporphyrin] results in decreased expression of SMCR8 mRNA (PMID 22839698)
- [the compound co-treated with zinc protoporphyrin] results in increased expression of SND1-IT1 mRNA (PMID 22839698)
- Ascorbic Acid inhibits the reaction [[the compound results in increased abundance of Lead] which results in decreased expression of SOD1 mRNA] (PMID 31610155)
- [the compound results in increased abundance of Lead] which results in decreased expression of SOD1 mRNA (PMID 31610155)
- [the compound results in increased abundance of Lead] which results in increased expression of SOD1 mRNA (PMID 37325564)
- Rosmarinic Acid inhibits the reaction [[the compound results in increased abundance of Lead] which results in decreased expression of SOD1 mRNA] (PMID 31610155)
- [sodium arsenite co-treated with Cadmium Chloride co-treated with chromic oxide co-treated with chromous chloride co-treated with the compound] results in decreased expression of SOD1 mRNA (PMID 12634122)
- Ascorbic Acid inhibits the reaction [[the compound results in increased abundance of Lead] which results in decreased expression of SOD2 mRNA] (PMID 31610155)
- [the compound co-treated with zinc protoporphyrin] results in decreased expression of SOD2 mRNA (PMID 22839698)
- [the compound results in increased abundance of Lead] which results in decreased expression of SOD2 mRNA (PMID 31610155)
- Rosmarinic Acid inhibits the reaction [[the compound results in increased abundance of Lead] which results in decreased expression of SOD2 mRNA] (PMID 31610155)
- sodium arsenite promotes the reaction [the compound results in decreased expression of SOX2 mRNA] (PMID 38072110)
- tolfenamic acid inhibits the reaction [the compound results in increased expression of SP1 protein] (PMID 24462621)
- [sodium arsenite co-treated with the compound] results in increased expression of SPARCL1 protein (PMID 38072110)
- [the compound co-treated with zinc protoporphyrin] results in increased expression of SPDYE9 mRNA (PMID 22839698)
- [sodium arsenite co-treated with Cadmium Chloride co-treated with chromic oxide co-treated with chromous chloride co-treated with the compound] results in decreased expression of SPINK1 mRNA (PMID 12634122)
- the compound results in increased expression of and results in increased secretion of SPP1 protein (PMID 27562236)
- [the compound co-treated with zinc protoporphyrin] results in decreased expression of SPTBN1 mRNA (PMID 22839698)
- (1E,4E)-1,5-bis(2-methoxyphenyl)penta-1,4-dien-3-one inhibits the reaction [the compound results in increased expression of SQSTM1 protein] (PMID 34842334)
- Chloroquine promotes the reaction [the compound results in increased expression of SQSTM1 protein] (PMID 34842334)
- Sirolimus inhibits the reaction [the compound results in increased expression of SQSTM1 protein] (PMID 34842334)
- [sodium arsenite co-treated with the compound] results in increased expression of SQSTM1 protein (PMID 38072110)
- SRT1720 inhibits the reaction [the compound results in increased expression of SQSTM1 protein] (PMID 34842334)
- 4-((3-bromophenyl)amino)-6,7-dimethoxyquinazoline inhibits the reaction [the compound results in increased phosphorylation of SRC protein] (PMID 19133285)
- SRT1720 inhibits the reaction [the compound results in increased expression of SREBF1 protein] (PMID 34842334)
- SRT1720 inhibits the reaction [the compound results in increased expression of SREBF2 protein] (PMID 34842334)
- [the compound co-treated with zinc protoporphyrin] results in increased expression of SSBP3 mRNA (PMID 22839698)
- [sodium arsenite co-treated with Cadmium Chloride co-treated with chromic oxide co-treated with chromous chloride co-treated with the compound] results in decreased expression of SSPN mRNA (PMID 12634122)
- [the compound co-treated with zinc protoporphyrin] results in increased expression of ST3GAL1 mRNA (PMID 22839698)
- [sodium arsenite co-treated with Cadmium Chloride co-treated with chromic oxide co-treated with chromous chloride co-treated with the compound] results in decreased expression of STOM mRNA (PMID 12634122)
- [sodium arsenite co-treated with the compound] results in decreased expression of SUMO2 protein (PMID 38072110)
- [sodium arsenite co-treated with the compound] results in decreased expression of SUMO3 protein (PMID 38072110)
- Hemin inhibits the reaction [[the compound results in increased abundance of Lead] which results in decreased expression of SYN1 protein] (PMID 36096218)
- [the compound results in increased abundance of Lead] which results in decreased expression of SYN1 protein (PMID 36096218)
- [the compound results in increased abundance of Lead] which results in decreased expression of SYP protein (PMID 31843630)
- [the compound co-treated with zinc protoporphyrin] results in increased expression of TAPT1-AS1 mRNA (PMID 22839698)
- [sodium arsenite co-treated with the compound] results in increased expression of TCEAL7 protein (PMID 38072110)
- [sodium arsenite co-treated with Cadmium Chloride co-treated with chromic oxide co-treated with chromous chloride co-treated with the compound] results in decreased expression of TGFB2 mRNA (PMID 12634122)
- [sodium arsenite co-treated with the compound] results in decreased expression of THUMPD3 protein (PMID 38072110)
- 2-(2-amino-3-methoxyphenyl)-4H-1-benzopyran-4-one inhibits the reaction [the compound results in decreased expression of TJP1 protein] (PMID 24200059)
- 2-(4-morpholinyl)-8-phenyl-4H-1-benzopyran-4-one inhibits the reaction [the compound results in decreased expression of TJP1 protein] (PMID 24200059)
- [sodium arsenite co-treated with Cadmium Chloride co-treated with chromic oxide co-treated with chromous chloride co-treated with the compound] results in decreased expression of TM4SF1 mRNA (PMID 12634122)
- [sodium arsenite co-treated with the compound] results in decreased expression of TMBIM6 protein (PMID 38072110)
- 2-(2-amino-3-methoxyphenyl)-4H-1-benzopyran-4-one inhibits the reaction [the compound results in increased expression of TNF mRNA] (PMID 15302094)
- the compound promotes the reaction [Hemagglutinins results in increased secretion of TNF protein] (PMID 22839698)
- [the compound results in increased abundance of Lead] which results in increased expression of TNF mRNA (PMID 39032614)
- [the compound results in increased abundance of Lead] which results in increased expression of TNF protein (PMID 39032614)
- pyrazolanthrone inhibits the reaction [the compound results in increased expression of TNF mRNA] (PMID 15302094)
- Rutin inhibits the reaction [[the compound results in increased abundance of Lead] which results in increased expression of TNF mRNA] (PMID 39032614)
- Rutin inhibits the reaction [[the compound results in increased abundance of Lead] which results in increased expression of TNF protein] (PMID 39032614)
- [sodium arsenite co-treated with Cadmium Chloride co-treated with chromic oxide co-treated with chromous chloride co-treated with the compound] results in decreased expression of TNFRSF1B mRNA (PMID 12634122)

Compound: lead acetate (MeSH C008261)
